Relations of Homo sapiens NEUROD2 in Comparative Toxicogenomics Database, through Pathway Commons
Pathway Commons computed the links between genes from records about chemicals. Many just mean that two genes share a chemical or a treatment in the cited papers.

NEUROD2 is affected by 4,4'-sulfonyldiphenol [PMID 34979203]; Aflatoxin B2 alpha [PMID 30157460]; CGP 52608 [PMID 28238834]; N(alpha)-methyl-L-tryptophan [PMID 31054353]; N-methyl-4-phenylpyridinium [PMID 24810058]; Resveratrol [PMID 23557933]; aldehyde [PMID 25014914]; benzo[a]pyrene [PMID 27901495, 30157460]; bisphenol A [PMID 31715268, 32365465]; butanal [PMID 26079696]; crocidolite asbestos [PMID 29523930]; entinostat [PMID 27188386]; fonofos [PMID 22847954]; lead(0) [PMID 28903495]; parathion [PMID 22847954]; pentanal [PMID 26079696]; propanal [PMID 26079696]; terbufos [PMID 22847954].
NEUROD2 is in a complex with RORA.